# Heparanase (gene HPSE, UniProt Q9Y251, HMDBP02807, locus 4q21.3); also called Endo-glucoronidase, Heparanase 50 kDa subunit, Heparanase 8 kDa subunit, Heparanase-1, Hpa1

Organism: Homo sapiens
EC: 3.2.1.166
Location: Peripheral membrane protein; Secreted; Lysosome membrane
General function: Involved in hydrolase activity, acting on glycosyl bonds
Specific function: Endoglycosidase that cleaves heparan sulfate proteoglycans (HSPGs) into heparan sulfate side chains and core proteoglycans. Participates in extracellular matrix (ECM) degradation and remodeling. Selectively cleaves the linkage between a glucuronic acid unit and an N-sulfo glucosamine unit carrying either a 3-O-sulfo or a 6-O-sulfo group. Can also cleave the linkage between a glucuronic acid unit and an N-sulfo glucosamine unit carrying a 2-O-sulfo group, but not linkages between a glucuronic acid unit and a 2-O-sulfated iduronic acid moiety. It is essentially inactive at neutral pH but becomes active under acidic conditions such as during tumor invasion and in inflammatory processes. Facilitates cell migration associated with metastasis, wound healing and inflammation. Enhances shedding of syndecans, and increases endothelial invasion and angiogenesis in myelomas. Acts as procoagulant by increasing the generation of activation factor X in the presence of tissue factor and activation factor VII. Increases cell adhesion to the extacellular matrix (ECM), independent of its enzymatic activity. Induces AKT1/PKB phosphorylation via lipid rafts increasing cell mobility and invasion. Heparin increases this AKT1/PKB activation. Regulates osteogenesis. Enhances angiogenesis through up-regulation of SRC-mediated activation of VEGF. Implicated in hair follicle inner root sheath differentiation and hair homeostasis.
Domains: Glyco_hydro_79n (PF03662)

## Reactions
Heparan sulfate + Water = Heparan sulfate+ (experimental data; R07811)

## Pathways
Glycosaminoglycan degradation (map00531); Proteoglycans in cancer (map05205)

## Associated metabolites
Calcium; Magnesium; Heparin; Water

## Gene Ontology
Biological process: vascular wound healing; regulation of hair follicle development; positive regulation vascular endothelial growth factor production; positive regulation of osteoblast proliferation; positive regulation of hair follicle development; positive regulation of blood coagulation; heparan sulfate proteoglycan catabolic process; cell-matrix adhesion; positive regulation of protein kinase B signaling cascade; glycosaminoglycan catabolic process; carbohydrate metabolic process
Cellular component: lysosomal lumen; extracellular region; membrane raft; nucleus; lysosomal membrane
Component: membrane; cell part
Function: hydrolase activity; hydrolase activity, acting on glycosyl bonds; catalytic activity
Molecular function: cation binding; syndecan binding; protein dimerization activity; heparanase activity; beta-glucuronidase activity

## References
PMID 19159218, PMID 15815621, PMID 15489334, PMID 16263699, PMID 10405343, PMID 10446189, PMID 10395325, PMID 10395326, PMID 10764835, PMID 11547900, PMID 12713442, PMID 11123890, PMID 14573609, PMID 15292202, PMID 15848168, PMID 15659389, PMID 15760902, PMID 15334672